MNXR181659: aldehyde dehydrogenase [NAD(P)+]

Reaction: NADH + 2 H(+) + (5Z,7E,9E,14Z,17Z)-icosapentaenoate = neoabietadienal + NAD(+) + H2O
Mass and charge balanced.
Compounds:
- NADH (MNXM10; chebi:57945), C21H27N7O14P2, charge -2, SMILES NC(=O)C1=CN([C@@H]2O[C@H](COP(=O)([O-])OP(=O)([O-])OC[C@H]3O[C@@H](N4C=NC5=C4N=CN=C5N)[C@H](O)[C@@H]3O)[C@@H](O)[C@H]2O)C=CC1
- H(+) (MNXM1; mnx:PROTON), H, charge 1, SMILES [H+]
- (5Z,7E,9E,14Z,17Z)-icosapentaenoate (MNXM4185; chebi:60025), C20H29O2, charge -1, SMILES CC/C=C\C/C=C\CCC/C=C/C=C/C=C\CCCC(=O)[O-]
- neoabietadienal (MNXM165010; metacycM:CPD-8711), C20H30O, charge 0, SMILES CC(C)=C1C=C2CCC3[C@](C)(CCC[C@@]3(C)C=O)[C@H]2CC1
- NAD(+) (MNXM8; chebi:57540), C21H26N7O14P2, charge -1, SMILES NC(=O)C1=CC=C[N+]([C@@H]2O[C@H](COP(=O)([O-])OP(=O)([O-])OC[C@H]3O[C@@H](N4C=NC5=C4N=CN=C5N)[C@H](O)[C@@H]3O)[C@@H](O)[C@H]2O)=C1
- H2O (WATER; mnx:WATER), H2O, charge 0, SMILES [H]O[H]
EC numbers: 1.2.1.5 (aldehyde dehydrogenase [NAD(P)(+)])

The same reaction in each source database:
- ModelSEED rxn36340 (aldehyde dehydrogenase [NAD(P)+]; ALDEHYDE-DEHYDROGENASE-NADORNOP+-RXN.c.metaexp.5Z7E9E14Z17Z-EICOSAPENTAENOATE_CPD-8711_NAD_NADH; ALDH; aldehyde:NAD(P)+ oxidoreductase): H2O + NAD + neoabietadienal = NADH + 2 H+ + (5Z,7E,9E,14Z,17Z)-Eicosapentaenoate
